N-acyl-beta-D-galactosylsphingosine (Homo sapiens): relations recorded in HumanCyc
These relations were computed from reaction records, so a cited paper may support only one of the underlying steps.

N-acyl-beta-D-galactosylsphingosine is used to produce D-galactopyranose [PMID 7601472]; N-acylsphingosine [PMID 7601472].